# EGLN3-PRPF19 complex

Organism: Homo sapiens
Source: CORUM
Cell line: HEK293T cells
Purification: anti bait coimmunoprecipitation
Reference: PMID 20599946

PHD3 (EGLN3) is one of the key oxygen sensors and PRP19 (PRPF19) is a multi-functional protein that plays a role in splicing, ubiquitination, and cell growth. Under hypoxic conditions PHD3 forms a complex with PRP19 to suppress cell death by limiting the function of PHD3. Complex formation is enhanced under hypoxic conditions.

Subunits (2):
- PRPF19 (pre-mRNA processing factor 19): Pre-mRNA-processing factor 19
- EGLN3 (egl-9 family hypoxia inducible factor 3): Prolyl hydroxylase EGLN3

Synonyms: PHD3-PRP19 complex
Functions: response to hypoxia; intracellular oxygen homeostasis; regulation of apoptotic process; regulation of cellular response to hypoxia
